MNXR107564: L-arabinono-1,4-lactone lactonohydrolase

Reaction: L-arabinono-1,4-lactone + H2O = L-arabinonate + H(+)
Mass and charge balanced.
EC numbers: 3.1.1.15 (L-arabinonolactonase)

The same reaction in each source database:
- KEGG R02526 (L-arabinono-1,4-lactone lactonohydrolase): L-Arabinono-1,4-lactone + H2O <=> L-Arabinonate
- MetaCyc L-ARABINONOLACTONASE-RXN: H2O + L-arabinono-1,4-lactone => H+ + L-arabinonate
- Rhea 16217: L-arabinono-1,4-lactone + H2O = L-arabinonate + H(+)
- ModelSEED rxn01830 (L-Arabinono-1,4-lactone lactonohydrolase; L-arabinono-1,4-lactone lactonohydrolase; L-arabinonolactonase; R02526): H2O + L-Arabinono-1,4-lactone = H+ + L-Arabinonate
